Oteracil Drug Metabolism (PW132600)

Organism: Homo sapiens
Category: Metabolic

Summary
Oteracil is a drug that is not metabolized by the human body as determined by current research and biotransformer analysis. Oteracil passes through the liver and is then excreted from the body mainly through the kidney.

Proteins
Solute carrier organic anion transporter family member 1B1 (SLCO1B1, Q9Y6L6)

Compounds and other labels in the diagram
Liver

References
PMID 29126136